Dimethylallyl diphosphate biosynthesis in Pongo abelii (Sumatran orangutan) (Pongo pygmaeus abelii)

Class: Isoprenoid biosynthesis

Sub-pathway: dimethylallyl diphosphate from isopentenyl diphosphate
Step 1 of 1: Isopentenyl-diphosphate Delta-isomerase 1, gene IDI1, UniProt Q5R8R6, EC 5.3.3.2
  isopentenyl diphosphate = dimethylallyl diphosphate [RHEA:23284]
  Cofactors: Mg(2+)
  Location: Peroxisome
  Function: Catalyzes the 1,3-allylic rearrangement of the homoallylic substrate isopentenyl (IPP) to its highly electrophilic allylic isomer, dimethylallyl diphosphate (DMAPP).
  Evidence for the pathway: by similarity
